Caption: Ecdysteroid pathway of S. aquatilis was reconstructed by mapping annotated proteins to KEGG pathway. Enzymes involved in S. aquatilis ecdysteroid biosynthetic pathway are shown in red and an enzyme involved in ecdysone degradation is shown in green.
Paper: Reconstruction of insect hormone pathways in an aquatic firefly, Sclerotia aquatilis (Coleoptera: Lampyridae), using RNA-seq. Pornchanan Chanchay, et al. PeerJ. 2019;7:e7428. PMC6681800, F6
Pathway figure: Reconstruction of insect hormone pathways in an aquatic firefly, Sclerotia aquatilis (Coleoptera: Lampyridae), using RNA-seq
